RHEA:65884: kynurenine--oxoglutarate transaminase

Enzyme classification: EC 2.6.1.7, kynurenine--oxoglutarate transaminase
Equation: 3-hydroxy-L-kynurenine + 2-oxoglutarate = xanthurenate + L-glutamate + H2O
Left side:
- 3-hydroxy-L-kynurenine [3-hydroxy-L-kynurenine zwitterion]: CHEBI:58125; formula C10H12N2O4, charge 0; SMILES Nc1c(O)cccc1C(=O)C[C@H]([NH3+])C(=O)[O-]
- 2-oxoglutarate [2-oxoglutarate(2−)]: CHEBI:16810; formula C5H4O5, charge -2; SMILES O=C([O-])CCC(=O)C(=O)[O-]
Right side:
- xanthurenate: CHEBI:71201; formula C10H6NO4, charge -1; SMILES O=C([O-])c1cc(O)c2cccc(O)c2n1
- L-glutamate [L-glutamate(1−)]: CHEBI:29985; formula C5H8NO4, charge -1; SMILES [NH3+][C@@H](CCC(=O)[O-])C(=O)[O-]
- H2O [water]: CHEBI:15377; formula H2O, charge 0; SMILES O
Reaction SMILES (left to right): NC1=C(O)C=CC=C1C(=O)C[C@H]([NH3+])C(=O)[O-].O=C([O-])CCC(=O)C(=O)[O-]>>O=C([O-])C1=N/C2=C(O)C=CC=C2/C(O)=C\1.[NH3+][C@@H](CCC(=O)[O-])C(=O)[O-].[H]O[H]
Status: approved, chemically balanced.
Gene Ontology function: GO:0016212 L-kynurenine:2-oxoglutarate transaminase activity
Cross-references: MetaCyc RXN-21859
Comment: Multi-step reaction: RHEA:65888 and RHEA:65892

Literature: PMID:1218085, PMID:19029248, PMID:2072101, PMID:30873412, PMID:13449053, PMID:13357462, PMID:15364907
